other (part 3 of 3)
Organism: Drosophila melanogaster
Source: FlyPhoneDB2

Ligand -> receptor pairs (+ joins subunits):
- Ilp3 -> Nepl4 (low rank; prediction)
- Drs -> Nepl4 (low rank; prediction)
- BthD -> Dpp10 (low rank; prediction)
- BthD -> ihog (low rank; prediction)
- upd2 -> ihog (low rank; prediction)
- PGRP-SC2 -> ihog (low rank; prediction)
- BthD -> CG6739 (low rank; prediction)
- CG18641 -> CG6739 (low rank; prediction)
- CG17633 -> CG6739 (low rank; prediction)
- CG9849 -> CG6739 (low rank; prediction)
- BthD -> CG8673 (low rank; prediction)
- BthD -> CG8668 (low rank; prediction)
- BomS1 -> CG8668 (low rank; prediction)
- BomS3 -> CG8668 (low rank; prediction)
- CG31145 -> CG8668 (low rank; prediction)
- BthD -> C1GalTA (low rank; prediction)
- upd1 -> FucTB (low rank; prediction)
- Timp -> FucTB (low rank; prediction)
- BthD -> GlcAT-S (low rank; prediction)
- BomS1 -> Nepl7 (low rank; prediction)
- CG15537 -> Nepl7 (low rank; prediction)
- BomS6 -> Nepl7 (low rank; prediction)
- BomS5 -> Nepl7 (low rank; prediction)
- BomS3 -> Nepl7 (low rank; prediction)
- Drs -> Nepl7 (low rank; prediction)
- BthD -> Nepl8 (low rank; prediction)
- CG18641 -> Nepl8 (low rank; prediction)
- Ilp7 -> Nepl8 (low rank; prediction)
- Drs -> Nepl8 (low rank; prediction)
- BthD -> Nepl9 (low rank; prediction)
- BthD -> C4st (low rank; prediction)
- Obp56d -> C4st (low rank; prediction)
- CG31145 -> C4st (low rank; prediction)
- myo -> grnd (low rank; prediction)
- BthD -> grnd (low rank; prediction)
- obst-E -> grnd (low rank; prediction)
- CG1299 -> grnd (low rank; prediction)
- Ilp7 -> grnd (low rank; prediction)
- antr -> grnd (low rank; prediction)
- BthD -> CG10702 (low rank; prediction)
- Ilp8 -> CG10702 (low rank; prediction)
- Ilp7 -> CG10702 (low rank; prediction)
- Cp18 -> CG9257 (low rank; prediction)
- BomS5 -> CG9257 (low rank; prediction)
- BthD -> nrv3 (low rank; prediction)
- CG10163 -> nrv3 (low rank; prediction)
- Ag5r2 -> Lamp1 (moderate rank; prediction)
- BthD -> Lamp1 (low rank; prediction)
- CG1299 -> Lamp1 (low rank; prediction)
- Drs -> Lamp1 (low rank; prediction)
- dpp -> CG12159 (low rank; prediction)
- deltaTry -> CG12159 (low rank; prediction)
- BthD -> CG12159 (low rank; prediction)
- CG16995 -> CG12159 (low rank; prediction)
- CG18641 -> CG12159 (moderate rank; prediction)
- CG4267 -> CG12159 (moderate rank; prediction)
- PGRP-SA -> beta3GalTII (low rank; prediction)
- BthD -> beta3GalTII (low rank; prediction)
- Timp -> Mmp2 (low rank; prediction)
- BthD -> Mmp2 (low rank; prediction)
- dpp -> CG1371 (low rank; prediction)
- BthD -> CG1371 (low rank; prediction)
- ATP6AP2 -> CG1371 (low rank; prediction)
- dpp -> egr (low rank; prediction)
- deltaTry -> egr (moderate rank; prediction)
- BthD -> egr (low rank; prediction)
- CG18641 -> egr (low rank; prediction)
- Drs -> egr (low rank; prediction)
- BthD -> Csgalnact (low rank; prediction)
- Cp15 -> ItgaPS4 (low rank; prediction)
- BthD -> ItgaPS4 (low rank; prediction)
- Ilp2 -> ItgaPS4 (moderate rank; prediction)
- GILT3 -> ItgaPS4 (low rank; prediction)
- Ilp7 -> ItgaPS4 (low rank; prediction)
- Ilp6 -> ItgaPS4 (low rank; prediction)
- Drs -> ItgaPS4 (low rank; prediction)
- CG12056 -> unc-5 (low rank; prediction)
- BthD -> unc-5 (low rank; prediction)
- CG42780 -> unc-5 (low rank; prediction)
- TotA -> Pgant1 (low rank; prediction)
- BthD -> Pgant1 (low rank; prediction)
- ATP6AP2 -> Pgant1 (low rank; prediction)
- BthD -> Tmem131 (low rank; prediction)
- upd1 -> Dg (low rank; prediction)
- Acer -> Dg (low rank; prediction)
- Ag5r2 -> Dg (moderate rank; prediction)
- Timp -> Dg (low rank; prediction)
- BthD -> Dg (low rank; prediction)
- CG18641 -> Dg (low rank; prediction)
- CG42780 -> Dg (moderate rank; prediction)
- alphaTry -> CG11007 (moderate rank; prediction)
- deltaTry -> CG11007 (moderate rank; prediction)
- thetaTry -> CG11007 (moderate rank; prediction)
- Ag5r -> CG11007 (moderate rank; prediction)
- Acer -> CG11007 (low rank; prediction)
- CG16995 -> CG11007 (moderate rank; prediction)
- CG1299 -> CG11007 (low rank; prediction)
- Ilp4 -> CG11007 (low rank; prediction)
- CG31145 -> CG11007 (low rank; prediction)
- CG42780 -> CG11007 (moderate rank; prediction)
- BthD -> Toll-7 (low rank; prediction)
- BthD -> CG16868 (low rank; prediction)
- BthD -> Mgat1 (low rank; prediction)
- BomS3 -> Mgat1 (low rank; prediction)
- Delta -> CG3216 (low rank; prediction)
- BthD -> CG3216 (low rank; prediction)
- BthD -> CG9308 (low rank; prediction)
- BthD -> wdp (low rank; prediction)
- CG16995 -> wdp (moderate rank; prediction)
- CG18641 -> wdp (moderate rank; prediction)
- CG1299 -> wdp (low rank; prediction)
- CG10163 -> wdp (moderate rank; prediction)
- lectin-37Db -> wdp (low rank; prediction)
- CG42780 -> wdp (moderate rank; prediction)
- CG4267 -> wdp (moderate rank; prediction)
- Drs -> wdp (low rank; prediction)
- BthD -> ItgaPS5 (low rank; prediction)
- Ilp2 -> ItgaPS5 (moderate rank; prediction)
- Ilp7 -> ItgaPS5 (low rank; prediction)
- TotC -> ItgaPS5 (low rank; prediction)
- antr -> ItgaPS5 (low rank; prediction)
- Drs -> ItgaPS5 (low rank; prediction)
- BthD -> SiaT (low rank; prediction)
- Ilp6 -> SiaT (low rank; prediction)
- BthD -> aln (low rank; prediction)
- BthD -> FucTD (low rank; prediction)
- BthD -> CG13937 (low rank; prediction)
- Ilp8 -> CG13937 (low rank; prediction)
- Ag5r2 -> Pgant6 (moderate rank; prediction)
- BthD -> Pgant6 (low rank; prediction)
- CG42780 -> Pgant6 (moderate rank; prediction)
- BomS2 -> CG11357 (low rank; prediction)
- BthD -> CG11357 (low rank; prediction)
- BomS1 -> CG11357 (low rank; prediction)
- BomS6 -> CG11357 (low rank; prediction)
- BomS3 -> CG11357 (low rank; prediction)
- Kaz1-ORFB -> CG11357 (low rank; prediction)
- CG4267 -> CG11357 (low rank; prediction)
- BthD -> CG7565 (low rank; prediction)
- ATP6AP2 -> CG7565 (low rank; prediction)
- GILT3 -> CG7565 (low rank; prediction)
- hh -> PGRP-LC (low rank; prediction)
- deltaTry -> PGRP-LC (moderate rank; prediction)
- thetaTry -> PGRP-LC (moderate rank; prediction)
- Ag5r -> PGRP-LC (moderate rank; prediction)
- Acer -> PGRP-LC (low rank; prediction)
- BomS2 -> PGRP-LC (low rank; prediction)
- myo -> PGRP-LC (low rank; prediction)
- GIIIspla2 -> PGRP-LC (low rank; prediction)
- BthD -> PGRP-LC (low rank; prediction)
- CG16995 -> PGRP-LC (moderate rank; prediction)
- CG17633 -> PGRP-LC (low rank; prediction)
- BomS1 -> PGRP-LC (low rank; prediction)
- GILT3 -> PGRP-LC (low rank; prediction)
- BomS6 -> PGRP-LC (low rank; prediction)
- BomS5 -> PGRP-LC (low rank; prediction)
- BomT2 -> PGRP-LC (low rank; prediction)
- BomS3 -> PGRP-LC (low rank; prediction)
- Ilp4 -> PGRP-LC (low rank; prediction)
- Ilp3 -> PGRP-LC (low rank; prediction)
- TotC -> PGRP-LC (low rank; prediction)
- upd1 -> GlcAT-P (low rank; prediction)
- BthD -> GlcAT-P (low rank; prediction)
- ATP6AP2 -> GlcAT-P (low rank; prediction)
- Ag5r2 -> CG10738 (moderate rank; prediction)
- BthD -> CG10738 (low rank; prediction)
- Obp56d -> CG10738 (low rank; prediction)
- CG11170 -> CG10738 (low rank; prediction)
- Ilp4 -> CG10738 (low rank; prediction)
- BthD -> FucTA (low rank; prediction)
- bnl -> Toll-6 (low rank; prediction)
- BthD -> Toll-6 (low rank; prediction)
- CG9849 -> Toll-6 (low rank; prediction)
- BthD -> CG7304 (low rank; prediction)
- Npc2a -> CG7304 (low rank; prediction)
- BthD -> CG7579 (low rank; prediction)
- BthD -> Cad74A (low rank; prediction)
- ATP6AP2 -> Cad74A (low rank; prediction)
- BthD -> PEK (low rank; prediction)
- upd2 -> gzl (low rank; prediction)
- antr -> gzl (low rank; prediction)
- Drs -> gzl (low rank; prediction)
- BthD -> EMC1 (low rank; prediction)
- CG13282 -> EMC1 (low rank; prediction)
- BthD -> ATP6AP2 (low rank; prediction)
- ATP6AP2 -> ATP6AP2 (low rank; prediction)
- Drs -> ATP6AP2 (low rank; prediction)
- BomS2 -> Nepl12 (low rank; prediction)
- BomS1 -> Nepl12 (low rank; prediction)
- BomS6 -> Nepl12 (low rank; prediction)
- BomS5 -> Nepl12 (low rank; prediction)
- BthD -> Cad87A (low rank; prediction)
- CG18641 -> Cad87A (low rank; prediction)
- bnl -> Scgbeta (low rank; prediction)
- BthD -> Scgbeta (low rank; prediction)
- deltaTry -> Cad89D (moderate rank; prediction)
- BthD -> Cad89D (low rank; prediction)
- BthD -> CG11703 (low rank; prediction)
- BthD -> CG5250 (low rank; prediction)
- BthD -> Hs6st (low rank; prediction)
- Vm32E -> Nep4 (low rank; prediction)
- BthD -> Nep4 (low rank; prediction)
- BomS6 -> Nep4 (low rank; prediction)
- BomS5 -> Nep4 (low rank; prediction)
- BomS3 -> Nep4 (low rank; prediction)
- Drs -> Nep4 (low rank; prediction)
- Cp15 -> Nepl13 (low rank; prediction)
- BthD -> Nepl13 (low rank; prediction)
- Ilp6 -> Nepl13 (low rank; prediction)
- BthD -> Nepl14 (low rank; prediction)
- CG1299 -> Nepl14 (low rank; prediction)
- BthD -> Nepl15 (low rank; prediction)
- CG1299 -> Nepl15 (low rank; prediction)
- Vm32E -> Spase22-23 (low rank; prediction)
- BthD -> Spase22-23 (low rank; prediction)
- Cp15 -> Nct (low rank; prediction)
- Ilp6 -> Nct (low rank; prediction)
- BthD -> beta4GalT7 (low rank; prediction)
- Obp56d -> beta4GalT7 (low rank; prediction)
- TotC -> beta4GalT7 (low rank; prediction)
- BthD -> Nepl16 (low rank; prediction)
- Vago -> Cad96Cb (low rank; prediction)
- BthD -> Cad96Cb (low rank; prediction)
- obst-E -> Cad96Cb (low rank; prediction)
- Adgf-A2 -> Cad96Cb (low rank; prediction)
- CG31145 -> Cad96Cb (low rank; prediction)
- BthD -> alpha4GT2 (low rank; prediction)
- Npc2a -> alpha4GT2 (low rank; prediction)
- Cp16 -> Nep5 (low rank; prediction)
- Delta -> Nep5 (low rank; prediction)
- Sgs4 -> Nep5 (low rank; prediction)
- ana -> Nep5 (low rank; prediction)
- bnl -> Nep5 (low rank; prediction)
- BomS2 -> Nep5 (low rank; prediction)
- BthD -> Nep5 (low rank; prediction)
- BomS1 -> Nep5 (low rank; prediction)
- Adgf-A -> Nep5 (moderate rank; prediction)
- CG15534 -> Nep5 (low rank; prediction)
- BomS6 -> Nep5 (low rank; prediction)
- BomS5 -> Nep5 (low rank; prediction)
- BomS3 -> Nep5 (low rank; prediction)
- Adgf-A2 -> Nep5 (moderate rank; prediction)
- Drs -> Nep5 (low rank; prediction)
- Delta -> Nep7 (low rank; prediction)
- BomS2 -> Nep7 (low rank; prediction)
- BomS1 -> Nep7 (low rank; prediction)
- Adgf-A -> Nep7 (low rank; prediction)
- BomS6 -> Nep7 (low rank; prediction)
- BomS3 -> Nep7 (low rank; prediction)
- upd1 -> CG10000 (low rank; prediction)
- BthD -> CG10000 (low rank; prediction)
- BthD -> Nepl17 (low rank; prediction)
- CG13282 -> Nepl17 (low rank; prediction)
- TotC -> Nepl17 (low rank; prediction)
- Sgs4 -> Nepl18 (low rank; prediction)
- CG12056 -> Nepl18 (low rank; prediction)
- BthD -> Nepl18 (low rank; prediction)
- BomS6 -> Nepl18 (low rank; prediction)
- BomS3 -> Nepl18 (low rank; prediction)
- Ilp1 -> Nepl18 (low rank; prediction)
- Drs -> Nepl18 (low rank; prediction)
- TotA -> Nepl19 (low rank; prediction)
- BthD -> Nepl19 (low rank; prediction)
- Delta -> Nepl20 (low rank; prediction)
- ana -> Nepl20 (low rank; prediction)
- BomS2 -> Nepl20 (low rank; prediction)
- CG12056 -> Nepl20 (low rank; prediction)
- BomS1 -> Nepl20 (low rank; prediction)
- BomS6 -> Nepl20 (low rank; prediction)
- BomS5 -> Nepl20 (low rank; prediction)
- BomS3 -> Nepl20 (low rank; prediction)
- BthD -> beta4GalNAcTB (low rank; prediction)
- Timp -> Kul (low rank; prediction)
- TotA -> Kul (low rank; prediction)
- BthD -> Kul (low rank; prediction)
- CG15537 -> Kul (low rank; prediction)
- BthD -> Cad99C (low rank; prediction)
- CG16995 -> Cad99C (low rank; prediction)
- CG10163 -> Cad99C (low rank; prediction)
- Timp -> Tace (low rank; prediction)
- BthD -> Tace (low rank; prediction)
- BthD -> Mgat2 (low rank; prediction)
- Ag5r -> Cals (moderate rank; prediction)
- Ag5r2 -> Cals (moderate rank; prediction)
- BthD -> Cals (low rank; prediction)
- BthD -> CG3038 (low rank; prediction)
- Drs -> CG3038 (low rank; prediction)
- BthD -> Alk (low rank; prediction)
- Ag5r2 -> CG3253 (low rank; prediction)
- BthD -> CG3253 (low rank; prediction)
- TotA -> dome (low rank; prediction)
- BthD -> dome (low rank; prediction)
- BomS2 -> FucTC (low rank; prediction)
- BthD -> FucTC (low rank; prediction)
- BomS1 -> FucTC (low rank; prediction)
- BomS6 -> FucTC (low rank; prediction)
- BomS5 -> FucTC (low rank; prediction)
- alphaTry -> Stim (moderate rank; prediction)
- deltaTry -> Stim (moderate rank; prediction)
- Ag5r -> Stim (moderate rank; prediction)
- myo -> Stim (low rank; prediction)
- GIIIspla2 -> Stim (low rank; prediction)
- PGRP-SA -> Stim (moderate rank; prediction)
- BthD -> Stim (low rank; prediction)
- CG16995 -> Stim (moderate rank; prediction)
- Obp56d -> Stim (low rank; prediction)
- Ilp2 -> Stim (low rank; prediction)
- CG15537 -> Stim (low rank; prediction)
- PGRP-SC2 -> Stim (moderate rank; prediction)
- CG31145 -> Stim (low rank; prediction)
- CG42780 -> Stim (moderate rank; prediction)
- Acer -> bai (low rank; prediction)
- BthD -> bai (low rank; prediction)
- Adgf-A2 -> bai (low rank; prediction)
- BthD -> Wsck (low rank; prediction)
- CG15537 -> Wsck (low rank; prediction)
- BthD -> CG30036 (low rank; prediction)
- BthD -> CG30037 (low rank; prediction)
- BthD -> Pgant9 (low rank; prediction)
- CG18641 -> Pgant9 (low rank; prediction)
- BthD -> mesh (low rank; prediction)
- BthD -> CG31145 (low rank; prediction)
- Ilp4 -> CG31145 (low rank; prediction)
- CG31145 -> CG31145 (low rank; prediction)
- dpp -> CG31183 (low rank; prediction)
- BthD -> CG31183 (low rank; prediction)
- CG10163 -> CG31183 (low rank; prediction)
- BthD -> CG31776 (low rank; prediction)
- BthD -> CG31787 (low rank; prediction)
- CG16995 -> CG31787 (low rank; prediction)
- PGRP-SC2 -> CG31787 (low rank; prediction)
- CG4267 -> CG31787 (low rank; prediction)
- Vago -> Pgant4 (low rank; prediction)
- BthD -> Pgant4 (low rank; prediction)
- Vm32E -> CG32225 (low rank; prediction)
- BthD -> CG32225 (low rank; prediction)
- upd2 -> CG32225 (low rank; prediction)
- CG1299 -> CG32225 (low rank; prediction)
- CG15537 -> CG32225 (low rank; prediction)
- Ag5r2 -> EMC10 (moderate rank; prediction)
- BthD -> EMC10 (low rank; prediction)
- Ilp4 -> EMC10 (low rank; prediction)
- CG42780 -> EMC10 (moderate rank; prediction)
- Vago -> p24-2 (low rank; prediction)
- BthD -> p24-2 (low rank; prediction)
- Ilp1 -> p24-2 (low rank; prediction)
- CG4267 -> p24-2 (low rank; prediction)
- BthD -> GalT1 (low rank; prediction)
- obst-E -> GalT1 (low rank; prediction)
- BthD -> CG33303 (low rank; prediction)
- BthD -> CG33310 (low rank; prediction)
- BomT2 -> CG33310 (low rank; prediction)
- Cp15 -> loj (low rank; prediction)
- Ilp6 -> loj (low rank; prediction)
- BthD -> GlcAT-I (low rank; prediction)
- BthD -> eca (low rank; prediction)
- CG4267 -> eca (low rank; prediction)
- CG12056 -> CG34355 (low rank; prediction)
- BthD -> CG34355 (low rank; prediction)
- CG18641 -> CG34355 (low rank; prediction)
- Cp18 -> Tpst (low rank; prediction)
- Ilp7 -> Tpst (low rank; prediction)
- Ag5r2 -> alpha-Man-Ia (moderate rank; prediction)
- Vago -> alpha-Man-Ia (low rank; prediction)
- BthD -> alpha-Man-Ia (low rank; prediction)
- CG18641 -> alpha-Man-Ia (low rank; prediction)
- BomS1 -> alpha-Man-Ia (low rank; prediction)
- BomS6 -> alpha-Man-Ia (low rank; prediction)
- BomS5 -> alpha-Man-Ia (low rank; prediction)
- BomS3 -> alpha-Man-Ia (low rank; prediction)
- antr -> alpha-Man-Ia (moderate rank; prediction)
- CG42780 -> alpha-Man-Ia (moderate rank; prediction)
- Drs -> alpha-Man-Ia (low rank; prediction)
- Ag5r -> CG42342 (moderate rank; prediction)
- Ag5r2 -> CG42342 (moderate rank; prediction)
- myo -> CG42342 (low rank; prediction)
- BthD -> CG42342 (low rank; prediction)
- CG16995 -> CG42342 (moderate rank; prediction)
- CG10163 -> CG42342 (low rank; prediction)
- CG42780 -> CG42342 (moderate rank; prediction)
- deltaTry -> crb (moderate rank; prediction)
- Timp -> crb (low rank; prediction)
- BthD -> crb (low rank; prediction)
- CG18641 -> crb (moderate rank; prediction)
- CG11170 -> crb (low rank; prediction)
- Adck1 -> crb (low rank; prediction)
- CG10163 -> crb (moderate rank; prediction)
- CG31145 -> crb (low rank; prediction)
- Drs -> crb (low rank; prediction)
- dpp -> Nepl6 (low rank; prediction)
- Timp -> Nepl6 (low rank; prediction)
- CG18641 -> Nepl6 (moderate rank; prediction)
- CG13282 -> Nepl6 (moderate rank; prediction)
- Adgf-A -> Nepl6 (low rank; prediction)
- BthD -> kuz (low rank; prediction)
- BthD -> stj (low rank; prediction)
- CG11170 -> stj (low rank; prediction)
- Ilp6 -> stj (low rank; prediction)
- dpp -> Cad86C (low rank; prediction)
- BthD -> Cad86C (low rank; prediction)
- CG15534 -> Cad86C (low rank; prediction)
- Ag5r2 -> tctn (low rank; prediction)
- BthD -> tctn (low rank; prediction)
- CG18641 -> tctn (low rank; prediction)
- Sgs4 -> Ire1 (low rank; prediction)
- alphaTry -> Ire1 (moderate rank; prediction)
- deltaTry -> Ire1 (moderate rank; prediction)
- BthD -> Ire1 (low rank; prediction)
- Ilp1 -> Ire1 (low rank; prediction)
- BthD -> Ca-Ma2d (low rank; prediction)
- CG14507 -> Ca-Ma2d (low rank; prediction)
- CDase -> Ca-Ma2d (low rank; prediction)
- BthD -> CadN2 (low rank; prediction)
- BthD -> Tl (low rank; prediction)
- Ag5r -> VhaAC45 (low rank; prediction)
- BthD -> VhaAC45 (low rank; prediction)
- ATP6AP2 -> VhaAC45 (low rank; prediction)
- alphaTry -> dtn (moderate rank; prediction)
- deltaTry -> dtn (moderate rank; prediction)
- BthD -> dtn (low rank; prediction)
- Drs -> dtn (low rank; prediction)
- alphaTry -> twr (low rank; prediction)
- Timp -> twr (low rank; prediction)
- BthD -> twr (low rank; prediction)
- deltaTry -> axo (moderate rank; prediction)
- BthD -> axo (low rank; prediction)
- CG18641 -> axo (low rank; prediction)
- Ilp2 -> axo (low rank; prediction)
- Ilp7 -> axo (low rank; prediction)
- CG42780 -> axo (moderate rank; prediction)
- BomS2 -> Chpf (low rank; prediction)
- BthD -> Chpf (low rank; prediction)
- BomS1 -> Chpf (low rank; prediction)
- BomS6 -> Chpf (low rank; prediction)
- BomS5 -> Chpf (low rank; prediction)
- BomS3 -> Chpf (low rank; prediction)
- bnl -> opm (low rank; prediction)
- TotA -> opm (low rank; prediction)
- BthD -> opm (low rank; prediction)
- BthD -> Glg1 (low rank; prediction)
- BthD -> Nrg (low rank; prediction)
- EbpIII -> Dscam2 (low rank; prediction)
- Ag5r -> Dscam2 (moderate rank; prediction)
- Ag5r2 -> Dscam2 (moderate rank; prediction)
- TotA -> Dscam2 (low rank; prediction)
- PGRP-SA -> Dscam2 (low rank; prediction)
- BthD -> Dscam2 (low rank; prediction)
- Npc2a -> Dscam2 (low rank; prediction)
- CG16995 -> Dscam2 (moderate rank; prediction)
- CG18641 -> Dscam2 (moderate rank; prediction)
- CG10163 -> Dscam2 (moderate rank; prediction)
- CG15537 -> Dscam2 (low rank; prediction)
- TotC -> Dscam2 (low rank; prediction)
- Cp19 -> ttv (low rank; prediction)
- BthD -> ttv (low rank; prediction)
- CDase -> ttv (low rank; prediction)
- BthD -> Gp210 (low rank; prediction)
- CG42780 -> Gp210 (low rank; prediction)
- BthD -> InR (low rank; prediction)
- Adgf-A -> InR (low rank; prediction)
- dpp -> Pal1 (low rank; prediction)
- CG15534 -> Pal1 (low rank; prediction)
- BthD -> btl (low rank; prediction)
- CG4267 -> btl (low rank; prediction)
- Cp19 -> flz (low rank; prediction)
- dpp -> flz (moderate rank; prediction)
- alphaTry -> flz (moderate rank; prediction)
- deltaTry -> flz (moderate rank; prediction)
- thetaTry -> flz (moderate rank; prediction)
- Vm32E -> flz (low rank; prediction)
- Acer -> flz (low rank; prediction)
- Ag5r2 -> flz (moderate rank; prediction)
- BomS2 -> flz (low rank; prediction)
- myo -> flz (moderate rank; prediction)
- Vago -> flz (low rank; prediction)
- PGRP-SA -> flz (moderate rank; prediction)
- BthD -> flz (low rank; prediction)
- BomS1 -> flz (low rank; prediction)
- BomS6 -> flz (low rank; prediction)
- BomS5 -> flz (low rank; prediction)
- BomS3 -> flz (low rank; prediction)
- PGRP-SC2 -> flz (moderate rank; prediction)
- Ilp4 -> flz (low rank; prediction)
- antr -> flz (moderate rank; prediction)
- Kaz1-ORFB -> flz (low rank; prediction)
- CG42780 -> flz (moderate rank; prediction)
- Drs -> flz (low rank; prediction)
- TotA -> scb (low rank; prediction)
- BthD -> scb (low rank; prediction)
- Ilp2 -> scb (moderate rank; prediction)
- Ilp7 -> scb (low rank; prediction)
- Kaz1-ORFB -> scb (low rank; prediction)
- Drs -> scb (low rank; prediction)
- Timp -> Tango1 (low rank; prediction)
- upd2 -> Tango1 (low rank; prediction)
- CG18641 -> Tango1 (low rank; prediction)
- Adgf-A -> Tango1 (low rank; prediction)
- ATP6AP2 -> Tango1 (low rank; prediction)
- antr -> Tango1 (moderate rank; prediction)
- CG42780 -> Tango1 (moderate rank; prediction)
- BthD -> l(3)80Fg (low rank; prediction)
- CG15534 -> l(3)80Fg (low rank; prediction)
- BthD -> 18w (low rank; prediction)
- Npc2a -> 18w (low rank; prediction)
- DIP-alpha -> dpr6 (high rank; annotation)
- DIP-alpha -> dpr10 (high rank; annotation)
- DIP-beta -> dpr6 (high rank; annotation)
- Diedel -> if (high rank; annotation)
- Ama -> Nrt (high rank; annotation)
- Ilp5 -> Tapdelta (low rank; prediction)
- Ilp5 -> Eph (low rank; prediction)
- Ilp5 -> Nep7 (low rank; prediction)
- Ilp5 -> put (moderate rank; prediction)
- Ilp5 -> Nepl12 (low rank; prediction)
- Ilp5 -> ItgaPS5 (moderate rank; prediction)
- Ilp5 -> ItgaPS4 (moderate rank; prediction)
- Ilp5 -> scb (moderate rank; prediction)
- Ilp5 -> VhaAC45 (low rank; prediction)
- Ilp5 -> flz (low rank; prediction)
- Ilp5 -> babo (moderate rank; prediction)
- Ilp5 -> CG8668 (low rank; prediction)
- DIP-beta -> dpr9 (high rank; annotation)
- DIP-beta -> dpr10 (high rank; annotation)
- DIP-beta -> dpr11 (high rank; annotation)
- DIP-beta -> dpr15 (high rank; annotation)
- DIP-beta -> dpr21 (high rank; annotation)
- DIP-gamma -> dpr11 (high rank; annotation)
- DIP-gamma -> dpr15 (high rank; annotation)
- DIP-gamma -> dpr16 (high rank; annotation)
- DIP-gamma -> dpr17 (high rank; annotation)
- DIP-delta -> dpr12 (high rank; annotation)
- DIP-epsilon -> dpr9 (high rank; annotation)
- DIP-epsilon -> dpr13 (high rank; annotation)
- DIP-epsilon -> dpr14 (high rank; annotation)
- DIP-epsilon -> dpr18 (high rank; annotation)
- DIP-epsilon -> dpr19 (high rank; annotation)
- DIP-epsilon -> dpr20 (high rank; annotation)
- DIP-theta -> dpr2 (high rank; annotation)
- DIP-theta -> dpr4 (high rank; annotation)
- DIP-theta -> dpr5 (high rank; annotation)
- DIP-eta -> dpr1 (high rank; annotation)
- DIP-eta -> dpr2 (high rank; annotation)
- DIP-eta -> dpr3 (high rank; annotation)
- DIP-eta -> dpr4 (high rank; annotation)
- DIP-eta -> dpr5 (high rank; annotation)
- DIP-iota -> dpr1 (high rank; annotation)
- DIP-iota -> dpr2 (high rank; annotation)
- DIP-iota -> dpr3 (high rank; annotation)
- DIP-iota -> dpr4 (high rank; annotation)
- DIP-iota -> dpr5 (high rank; annotation)
- DIP-iota -> dpr7 (high rank; annotation)
- DIP-kappa -> dpr2 (high rank; annotation)
- DIP-kappa -> dpr7 (high rank; annotation)
- DIP-lambda -> dpr6 (high rank; annotation)
- DIP-lambda -> dpr8 (high rank; annotation)
- DIP-lambda -> dpr9 (high rank; annotation)
- DIP-lambda -> dpr10 (high rank; annotation)
- DIP-zeta -> dpr13 (high rank; annotation)
- DIP-zeta -> dpr14 (high rank; annotation)
- DIP-zeta -> dpr18 (high rank; annotation)
- DIP-zeta -> dpr19 (high rank; annotation)
- DIP-zeta -> dpr20 (high rank; annotation)
- DIP-beta -> dpr8 (high rank; annotation)

Ligand-side genes: ATP6AP2 (ATPase H(+)-transporting accessory protein 2); Acer (Angiotensin-converting enzyme-related protein); Actbeta (Inhibin beta chain); Adck1 (AarF domain-containing kinase 1); Adgf-A; Adgf-A2; Ag5r; Ag5r2; Akh (Adipokinetic hormone); Ama (Protein amalgam); Ance (Angiotensin-converting enzyme); Ance-3; Antp (Homeotic protein antennapedia); AnxB10 (Annexin B10); AnxB11 (Annexin B11); AnxB9 (Annexin B9); Appl (Amyloid-beta-like protein); Arf1 (ADP-ribosylation factor 1); Arf6 (ADP-ribosylation factor 6); Arp2 (Actin-related protein 2); Arpc5; AstA (Allatostatin-A); AstC; BomS1 (Bomanin Short 1); BomS2 (Bomanin Short 2); BomS3 (Bomanin Short 3); BomS5 (Bomanin Short 5); BomS6 (Bomanin Short 6); BomT2 (Bomanin Tailed 2); Bsg; BthD (Selenoprotein BthD); Burs (Protein bursicon); CAP; CCAP (Cardioactive peptide); CCHa1 (Neuropeptide CCHamide-1); CCHa2 (Neuropeptide CCHamide-2); CDase (Pan-ceramidase); CG10163; CG10359; CG11170; CG11836; CG11843; CG12056 (Neuferricin homolog); CG12730; CG1299; CG13282; CG13506; CG13744; CG13748; CG13950; CG14507; CG15534; CG15537; CG15818; CG16704; CG16995; CG17633 (Zinc carboxypeptidase A 1); CG18095; CG18641; CG30281; CG31145 (Extracellular serine/threonine protein CG31145); CG31832; CG31954; CG31999; CG33458; CG33459; CG34353; CG3513; CG3556 (Uncharacterized protein CG3556); CG41520; CG4267; CG42780; CG45012; CG45263; CG4998; CG5246; CG5550; CG5639; CG6271; CG6277; CG6592; CG6788; CG6847; CG7166; CG7432; CG7509; CG7668; CG8172; CG8483; CG8507; CG8642; CG9500; CG9849 (PRADC1-like protein); CNMa; CREG; Cad74A; Cad86C (Cadherin-86C); Cad87A (Cadherin-87A); Cad88C; Cad89D (Cadherin-89D); Cad96Ca (Tyrosine kinase receptor Cad96Ca); Cad96Cb; Cad99C (Cadherin-99C); CadN (Neural-cadherin); CadN2 (Putative neural-cadherin 2); Calr (Calreticulin); Cals (Calsyntenin-1); Cam (Calmodulin); Capa (Cardio acceleratory peptide 2b); Ccn; Col4a1 (Collagen alpha-1(IV) chain); Con (Connectin); Cont (Contactin); Cp15 (Chorion protein S15); Cp16 (Chorion protein S16); Cp18 (Chorion protein S18); Cp19 (Chorion protein S19); Crz (Pro-corazonin); Cubn (Cubilin homolog); Cubn2; DIP-alpha; DIP-beta; DIP-delta; DIP-epsilon; DIP-eta; DIP-gamma; DIP-iota; DIP-kappa; DIP-lambda; DIP-theta; DIP-zeta; Delta (Neurogenic locus protein delta); Dh31 (Diuretic hormone class 2); Dh44; Diedel (Protein Diedel); Drs (Drosomycin); Dscam1 (Cell adhesion molecule Dscam1); Dscam2 (Cell adhesion molecule Dscam2); Dscam3; Dscam4; Dsk (Drosulfakinins); Dsp1 (High mobility group protein DSP1); Dup99B (Ductus ejaculatorius peptide 99B); ETH; EbpIII (Ejaculatory bulb-specific protein 3); Ephrin; FMRFa (FMRFamide-related peptides); Fas1 (Fasciclin-1); Fas2 (Fasciclin-2); Fas3 (Fasciclin-3); Fili; Fs; Fur2 (Furin-like protease 2); GIIIspla2; GILT3 (GILT-like protein 3); Gad1 (Glutamate decarboxylase); Galphai (G protein alpha i subunit); Galphas (G protein alpha s subunit); Gbeta13F (Guanine nucleotide-binding protein subunit beta-1); Gbeta5; Gbp1; Gp93; Gpa2; Gpb5; GstS1 (Glutathione S-transferase S1); Hasp; Hml; Hsc70-1 (Heat shock 70 kDa protein cognate 1); Hsc70-2 (Heat shock 70 kDa protein cognate 2); Hsc70-4 (Heat shock 70 kDa protein cognate 4); Hsp110; Hsp68 (Heat shock protein 68); Hsp70Ab (Heat shock 70 kDa protein Ab); Hsp70Bbb (Major heat shock 70 kDa protein Bbb); Hsp83 (Heat shock protein 83); Hug (Protein hugin); ITP; Ilp1 (Insulin-like peptide 1); Ilp2 (Insulin-like peptide 2); Ilp3 (Insulin-like peptide 3); Ilp4 (Insulin-like peptide 4); Ilp5 (Insulin-like peptide 5); Ilp6 (Insulin-like peptide 6); Ilp7 (Insulin-like peptide 7); Ilp8; ImpL2 (Neural/ectodermal development factor IMP-L2); Irc; Kaz1-ORFB; Lac (Lachesin); LanB1 (Laminin subunit beta-1); LanB2 (Laminin subunit gamma-1); Lapsyn; Lar (Tyrosine-protein phosphatase Lar); Lk (Leucokinin); Lrp4 (Low-density lipoprotein receptor-related protein 4); LysP (Lysozyme P); Manf (Mesencephalic astrocyte-derived neurotrophic factor homolog); Meltrin; Mip (Allatostatins MIP); Mmp1; Mmp2 (Matrix metalloproteinase-2); Mp; Ms (Dromyosuppressin); N (Neurogenic locus Notch protein); NPF (Neuropeptide F); NT1 (Neurotrophin 1); NUCB1 (Nucleobindin); Ndg (Nidogen); NetA (Netrin-A); NetB (Netrin-B); Nlg1; Nlg2; Notum (Palmitoleoyl-protein carboxylesterase NOTUM); Np; Npc2a (NPC intracellular cholesterol transporter 2 homolog a); Nplp1 (Neuropeptide-like 1); Nrg (Neuroglian); Nrx-1 (Neurexin 1); Obp56d (General odorant-binding protein 56d); PGRP-SA (Peptidoglycan-recognition protein SA); PGRP-SC2 (Peptidoglycan-recognition protein SC2); Pburs (Protein partner of bursicon); Pdf (Protein PDF); Pdi (Protein disulfide-isomerase); PlexA; Ppn (Papilin); Proc; Prosap; Psn (Presenilin homolog); Pvf1; RYa (RYamide neuropeptides); Ras85D (Ras-like protein 1); Rtnl1; SIFa (Neuropeptide SIFamide); SP (Sex peptide); SP2353; Sap-r; Sb (Serine proteinase stubble); Scr (Homeotic protein Sex combs reduced); Sdc (Syndecan); Sema1a (Semaphorin-1A); Sema1b; Sema2a (Semaphorin-2A); Sema2b; Sema5c (Semaphorin 5c); Sems (Seminase); Sgs4 (Salivary glue protein Sgs-4); SiaT; Spn100A; Spn27A (Serine protease inhibitor 27A); Spn28B; Spn28Dc (Serine protease inhibitor 28Dc); Spn31A; Spn38F; Spn42Da; Spn42Db; Spn43Aa; Spn47C; Spn53F; Spn55B; Spn77Ba (Serine protease inhibitor 77Ba); Spn88Ea (Serine protease inhibitor 88Ea); Spn88Eb; Tace (ADAM 17-like protease); Tango10; Tep1; Tep2; Tep4; Tig (Tiggrin); Timp (Tissue inhibitor of metalloproteinase); Tk (Tachykinins); Toll-7 (Toll-like receptor 7); TotA (Protein Turandot A); TotC (Protein Turandot C); Trhn; Trissin (Trissin); Tsf2 (Transferrin 2); Tsp; Vago (Protein Vago); Vm32E (Vitelline membrane protein Vm32E); Wnt2 (Protein Wnt-2); Wnt4 (Protein Wnt-4); Wnt5 (Protein Wnt-5); alpha-Spec (Spectrin alpha chain); alphaTry (Trypsin alpha); amon (Neuroendocrine convertase 2); ana (Protein anachronism); antr; bbg; bdl (Protein borderless); beta-Spec (Spectrin beta chain); bnl; btn; caps; chp (Chaoptin); crb (Protein crumbs); csw (Tyrosine-protein phosphatase corkscrew); cue (Protein cueball); cv; dally (Division abnormally delayed protein); daw (Protein dawdle); deltaTry (Trypsin delta); dlp; dpp (Protein decapentaplegic); ergic53; fog (Protein folded gastrulation); frac; ft (Cadherin-related tumor suppressor); fw; fz3 (Frizzled-3); fz4 (Frizzled-4); galectin; hh (Protein hedgehog); iotaTry (Trypsin iota); jeb; kek1; kek2; kek5; kirre; klg; kug (Fat-like cadherin-related tumor suppressor homolog); kuz; lab (Homeotic protein labial); lbk; lectin-21Ca; lectin-24A; lectin-28C; lectin-37Db (C-type lectin 37Db); mav; mmd; myo; nec; obst-E (Protein obstructor-E); peb; pll (Serine/threonine-protein kinase pelle); robo1; sNPF (Short neuropeptide F); sca (Protein scabrous); sdk (Protein sidekick); shf (Protein shifted); shg (DE-cadherin); shv (DnaJ homolog shv); sli (Protein slit); slow; snk (Serine protease snk); sns; spz5 (Protein spaetzle 5); stan (Protocadherin-like wing polarity protein stan); stw (Laccase 2); tctn (Tectonic); tfc; thetaTry (Trypsin theta); tok (Protein tolkin); tutl (Protein turtle); uif; unpg (Homeobox protein unplugged); upd1; upd2; veli; vn (Protein vein); wb; wg (Protein wingless); wntD (Wnt inhibitor of Dorsal protein); wrapper; zen2 (Protein zerknuellt 2)
Receptor genes: 18w; 5-HT1A (5-hydroxytryptamine receptor 2A); 5-HT1B (5-hydroxytryptamine receptor 2B); 5-HT2B; APP-BP1 (Nedd8-activating enzyme E1 regulatory subunit); ATP6AP2 (ATPase H(+)-transporting accessory protein 2); Abl (Tyrosine-protein kinase Abl); Ac13E; Ac76E (Adenylate cyclase type 2); Ac78C (Adenylyl cyclase 78C); Adcy1 (Adenylate cyclase 1); AdoR; AkhR; Alk; Amnionless (Protein amnionless); Appl (Amyloid-beta-like protein); AstA-R1; AstA-R2; AstC-R1; AstC-R2; Bsg; C1GalTA (Glycoprotein-N-acetylgalactosamine 3-beta-galactosyltransferase 1); C4st; C901; CCAP-R (Cardioacceleratory peptide receptor); CCHa1-R (Neuropeptide CCHamide-1 receptor); CCHa2-R (Neuropeptide CCHamide-2 receptor); CCKLR-17D1; CG10000; CG10702 (Protein CG10702); CG10738; CG10804; CG11007 (Thioredoxin-related transmembrane protein 2 homolog); CG11029; CG11357; CG11703; CG11836; CG12159; CG13506; CG1371; CG13937; CG14015; CG14024; CG14866; CG15358; CG15760; CG15923; CG1632; CG16868 (VWFA and cache domain-containing protein CG16868); CG17271; CG17593; CG18735; CG30036; CG30037; CG3038; CG31145 (Extracellular serine/threonine protein CG31145); CG31183; CG31776; CG31787; CG31954; CG3216; CG32225; CG3253; CG33303; CG33310; CG3355; CG34353; CG34355; CG3662; CG42342 (Collagen alpha chain CG42342); CG42613; CG43066; CG4313; CG45263; CG4558; CG5250; CG6739; CG7166; CG7289; CG7304; CG7497; CG7565; CG7579; CG8243; CG8668; CG8673; CG8773; CG9095; CG9109; CG9257; CG9308; CHOp24; CNMaR; Ca-Ma2d; Ca-alpha1D (Voltage-dependent calcium channel type D subunit alpha-1); Cad74A; Cad86C (Cadherin-86C); Cad87A (Cadherin-87A); Cad88C; Cad89D (Cadherin-89D); Cad96Ca (Tyrosine kinase receptor Cad96Ca); Cad96Cb; Cad99C (Cadherin-99C); CadN (Neural-cadherin); CadN2 (Putative neural-cadherin 2); Cals (Calsyntenin-1); CapaR (Neuropeptides capa receptor); Chpf; Chsy; Con (Connectin); Cont (Contactin); CrzR; Csgalnact; Cubn2; Delta (Neurogenic locus protein delta); Dg; Dh31-R; Dh44-R1; Dh44-R2; Dop1R1 (Dopamine receptor 1); Dop2R (Dopamine D2-like receptor); Dpp10; Drl-2; Dscam1 (Cell adhesion molecule Dscam1); Dscam2 (Cell adhesion molecule Dscam2); Dscam3; Dscam4; EMC1; EMC10; ERR; ETHR; Eaat1; Egfr (Epidermal growth factor receptor); Eph; FMRFaR (FMRFamide receptor); Fas1 (Fasciclin-1); Fas2 (Fasciclin-2); Fas3 (Fasciclin-3); Fili; FucT6 (Alpha-(1,6)-fucosyltransferase); FucTA (Core alpha-(1,3)-fucosyltransferase); FucTB (Inactive alpha(1,3)-fucosyltransferase B); FucTC (Lewis-type alpha-(1,3)-fucosyltransferase); FucTD (Inactive alpha(1,3)-fucosyltransferase D); GABA-B-R2; GCS1; GalT1; GlcAT-I (Galactosylgalactosylxylosylprotein 3-beta-glucuronosyltransferase I); GlcAT-P (Galactosylgalactosylxylosylprotein 3-beta-glucuronosyltransferase P); GlcAT-S (Galactosylgalactosylxylosylprotein 3-beta-glucuronosyltransferase S); Glg1; Glut1 (Glucose transporter type 1); Gp210 (Nuclear pore membrane glycoprotein 210); Gyc32E (Guanylate cyclase 32E); Gyc76C (Receptor-type guanylate cyclase Gyc76C); Hs2st (Heparan sulfate 2-O-sulfotransferase); Hs6st; IA-2; ImpL2 (Neural/ectodermal development factor IMP-L2); InR (Insulin-like receptor); Ire1; Irk2; ItgaPS4 (Integrin alpha-PS4); ItgaPS5 (Integrin alpha-PS5); Itgbn (Integrin beta-nu); KCNQ; Kul; Lac (Lachesin); Lamp1; Lar (Tyrosine-protein phosphatase Lar); Lerp; Lgr1; Lkr; LpR1; LpR2; Mct1; Mgat1; Mgat2; Mmp2 (Matrix metalloproteinase-2); MsR1; MsR2; Mtp (Microsomal triacylglycerol transfer protein); Muc11A; N (Neurogenic locus Notch protein); NPFR (Neuropeptide F receptor); NaCP60E (Sodium channel protein 60E); Nct (Nicastrin); Nep1 (Neprilysin-1); Nep2 (Neprilysin-2); Nep3 (Neprilysin-3); Nep4 (Neprilysin-4); Nep5; Nep6; Nep7; Nepl12; Nepl13; Nepl14; Nepl15; Nepl16; Nepl17; Nepl18; Nepl19; Nepl20; Nepl21; Nepl4; Nepl6; Nepl7; Nepl8; Nepl9; Neto; Nlg1; Nlg2; Np; Nrg (Neuroglian); Nrk (Tyrosine-protein kinase transmembrane receptor Ror2); Nrt (Neurotactin); Nrx-1 (Neurexin 1); Nrx-IV (Neurexin-4); Oct-TyrR (Tyramine/octopamine receptor); Octalpha2R; Octbeta1R (Octopamine receptor beta-1R); Octbeta2R (Octopamine receptor beta-2R); Octbeta3R (Octopamine receptor beta-3R); Ost48 (Dolichyl-diphosphooligosaccharide--protein glycosyltransferase 48 kDa subunit); PEK (Eukaryotic translation initiation factor 2-alpha kinase); PGRP-LC (Peptidoglycan-recognition protein LC); PK1-R (Pyrokinin-1 receptor); PK2-R1; PK2-R2; Pal1 (Peptidyl-alpha-hydroxyglycine alpha-amidating lyase 1); Pde1c (Dual specificity calcium/calmodulin-dependent 3',5'-cyclic nucleotide phosphodiesterase 1); Pdfr (PDF receptor); Pgant1 (Polypeptide N-acetylgalactosaminyltransferase 1); Pgant2 (Polypeptide N-acetylgalactosaminyltransferase 2); Pgant3 (Polypeptide N-acetylgalactosaminyltransferase 3); Pgant35A (Polypeptide N-acetylgalactosaminyltransferase 35A); Pgant4 (N-acetylgalactosaminyltransferase 4); Pgant5 (Polypeptide N-acetylgalactosaminyltransferase 5); Pgant6 (N-acetylgalactosaminyltransferase 6); Pgant7 (N-acetylgalactosaminyltransferase 7); Pgant9 (Putative polypeptide N-acetylgalactosaminyltransferase 9); Pld; PlexA; PlexB (Plexin-B); Proc-R; Ptp10D (Tyrosine-protein phosphatase 10D); Ptp36E; Ptp4E; Ptp69D (Tyrosine-protein phosphatase 69D); Ptp99A (Tyrosine-protein phosphatase 99A); Pvr; RYa-R (RYamide receptor); Reck; Ret; Rh2 (Opsin Rh2); Rh4 (Opsin Rh4); Rh6 (Opsin Rh6); Rh7; Ror (Tyrosine-protein kinase transmembrane receptor Ror); S (Protein Star); SIFaR (Neuropeptide SIFamide receptor); SK (Small conductance calcium-activated potassium channel protein); SP1029; SPR (Sex peptide receptor); Sb (Serine proteinase stubble); Scgbeta; Scgdelta; Sdc (Syndecan); Ser (Protein serrate); Sfp24F; SiaT; Snmp2 (Sensory neuron membrane protein 2); Spase22-23 (Signal peptidase complex subunit 3); Sr-CIV; SsRbeta; Stim (Stromal interaction molecule homolog); Strn-Mlck; Syb (Synaptobrevin); Tace (ADAM 17-like protease); Tango1 (Transport and Golgi organization protein 1); Tapdelta; Tehao; Tie; TkR86C (Tachykinin-like peptides receptor 86C); TkR99D (Tachykinin-like peptides receptor 99D); Tl (Protein toll); Tmem131 (Transmembrane protein 131 homolog); Toll-6 (Toll-like receptor 6); Toll-7 (Toll-like receptor 7); Toll-9; Tollo (Toll-like receptor Tollo); Tpst (Protein-tyrosine sulfotransferase); Traf6; TrissinR (Trissin receptor); Try29F; Tsp26A; Tsp39D; Tsp42Ee; Tsp42El; Tsp5D; Tsp86D; Tsp96F; Vang; VhaAC45 (V-type proton ATPase subunit S1); Wsck (Putative inactive tyrosine-protein kinase Wsck); aln; alpha-Man-IIa (Alpha-mannosidase 2); alpha-Man-Ia (Mannosyl-oligosaccharide alpha-1,2-mannosidase IA); alpha4GT1 (Alpha1,4-N-acetylgalactosaminyltransferase 1); alpha4GT2 (Alpha1,4-N-acetylgalactosaminyltransferase 2); arr; axo (Axotactin); babo (Receptor protein serine/threonine kinase babo); bai (Transmembrane emp24 domain-containing protein bai); bark (Protein bark beetle); bdl (Protein borderless); beta3GalTII; beta4GalNAcTA (Beta1,4-N-acetylgalactosaminyltransferase A); beta4GalNAcTB (Beta1,4-N-acetylgalactosaminyltransferase B); beta4GalT7 (Beta-1,4-galactosyltransferase 7); boi; botv (Exostosin-3); brn (Beta-1,4-mannosylglycolipid beta-1,3-N-acetylglucosaminyltransferase brn); btl (Fibroblast growth factor receptor homolog 2); cac (Voltage-dependent calcium channel type A subunit alpha-1); caps; chp (Chaoptin); crb (Protein crumbs); cue (Protein cueball); dlp; dnt (Inactive tyrosine-protein kinase Dnt); dome (Cytokine receptor); dpr1; dpr10; dpr11; dpr12; dpr13; dpr14; dpr15; dpr16; dpr17; dpr18; dpr19; dpr2; dpr20; dpr21; dpr3; dpr4; dpr5; dpr6; dpr7; dpr8; dpr9; drl (Inactive tyrosine-protein kinase Drl); drpr (Protein draper); ds (Protein dachsous); dtn; eca (Transmembrane emp24 domain-containing protein eca); egr (Tumor necrosis factor family member eiger); fend (Transmembrane protein fend); fj (Extracellular serine/threonine protein kinase four-jointed); flz (Serine protease filzig); fng (Fringe glycosyltransferase); fra; frac; fw; fz (Frizzled); fz2 (Frizzled-2); goe (Protein gone early); gol (E3 ubiquitin-protein ligase goliath); grk (Protein gurken); grnd (Tumor necrosis factor receptor superfamily member grnd); gzl (E3 ubiquitin-protein ligase Godzilla); hig (Locomotion-related protein Hikaru genki); htl (Fibroblast growth factor receptor homolog 1); if (Integrin alpha-PS2); ihog (Interference hedgehog); kek2; kek5; kek6; kirre; klg; kug (Fat-like cadherin-related tumor suppressor homolog); kuz; l(1)G0289; l(1)G0320; l(3)80Fg; lectin-33A; loj; ltl; mAChR-A (Muscarinic acetylcholine receptor DM1); mesh (Protein mesh); mew (Integrin alpha-PS1); moody (G protein-coupled receptor moody); mthl1 (Probable G protein-coupled receptor Mth-like 1); mthl10 (Probable G protein-coupled receptor Mth-like 10); mtt; mys (Integrin beta-PS); nSyb (Neuronal synaptobrevin); ninaE (Opsin Rh1); nrm (Nurim homolog); nrv1 (Sodium/potassium-transporting ATPase subunit beta-1); nrv2 (Sodium/potassium-transporting ATPase subunit beta-2); nrv3; opm; otk (Tyrosine-protein kinase-like otk); otk2; oxt; p24-2; para (Sodium channel protein para); peb; pip (Uronyl 2-sulfotransferase homolog pip); put (Receptor protein serine/threonine kinase put); rdog; rho-4; rho-5 (Inactive rhomboid protein 1); rk; robo2; rst (Irregular chiasm C-roughest protein); sNPF-R; sas (Putative epidermal cell surface receptor); sax; scb (Integrin alpha-PS3); scramb1; sdk (Protein sidekick); sfl (Bifunctional heparan sulfate N-deacetylase/N-sulfotransferase); shg (DE-cadherin); side-IV; side-VIII; sli (Protein slit); sns; sog (Dorsal-ventral patterning protein Sog); sotv (Exostosin-2); spi (Protein spitz); sqa; sta (Small ribosomal subunit protein uS2); stan (Protocadherin-like wing polarity protein stan); stj; stol; svr (Carboxypeptidase D); sws (Neuropathy target esterase sws); tctn (Tectonic); teq; tkv; tll (Protein tailless); tor (Tyrosine-protein kinase receptor torso); tpr; trn; trp (Transient receptor potential protein); trpl (Transient-receptor-potential-like protein); ttv (Exostosin-1); tutl (Protein turtle); twr; uif; unc-5 (Netrin receptor unc-5); uzip (Protein unzipped); wdp (Protein windpipe); wgn (Tumor necrosis factor receptor superfamily member wgn); wit; wrapper